Text mining of the figure suggests these Homo sapiens genes: EGFR, VAV1, SRC, RAC1, SHC1, PAK1, GAB2, DAG1, GRB2, ATF2, MTOR, SRF, MYC

Caption: Nicotine’s effect on multiple signal transducers in the downstream pathway of calcium. Using IPA software, a calcium downstream pathway containing four signaling branches was generated: CAMK, PYK2, EGFR, and PLC. Significantly downregulated genes are shown in green. For a detailed summary of changes in each phospho-site, please see .
Paper: Identification and Characterization of Poly(I:C)-induced Molecular Responses Attenuated by Nicotine in Mouse Macrophages. Wen-Yan Cui, et al. Mol Pharmacol. 2013 Jan;83(1):61-72. PMC3533466, F5
Pathway figure: Nicotine’s effect on multiple signal transducers in the downstream pathway of calcium
